Type: protein
Organism: Homo sapiens

Curated causal relations that act on it:
FZR1 (Fizzy-related protein homolog) destabilizes [this protein] by binding.
  Evidence (PMID 16040610; Homo sapiens, HeLa cell): Ubiquitination of [this protein] required a destruction-box and was mediated by Cdh1, an activator of APC/C. Overexpression of Cdh1 reduced the levels of [this protein], whereas inactivation of APC/C(Cdh1) increased the half-life of [this protein].

APC-c (complex: CDC27, CDC16, CDC26, ANAPC13, ANAPC1, ANAPC11, CDC23, ANAPC7, ANAPC5, ANAPC4, ANAPC2, ANAPC10) destabilizes [this protein] by polyubiquitination.
  Evidence (PMID 16040610; Homo sapiens, HeLa cell): Ubiquitination of [this protein] required a destruction-box and was mediated by Cdh1, an activator of APC/C. Overexpression of Cdh1 reduced the levels of [this protein], whereas inactivation of APC/C(Cdh1) increased the half-life of [this protein].

Regulated entity: ANLN
Identifier: Q9NQW6
Protein name: Anillin